Organism: Arabidopsis thaliana
Source: PlantGSEA

Genes (69):
ABI1, ADT5, AGP1, AIB, AIR12, ALA1, AT1G17340, AT1G19970, AT1G22180, AT1G26270, AT1G63840, AT1G66180, AT1G76970, AT2G42760, AT2G43320, AT3G01830, AT3G06890, AT3G10300, AT3G11880, AT3G50910, AT3G57880, AT4G02550, AT4G23610, AT4G38560, AT4G39830,
AT5G13200, AT5G17350, AT5G18470, AT5G19240, AT5G24430, AT5G25440, AT5G60800, AT5G62570, AT5G64870, ATPMEPCRB, BAP1, CAMBP25, CCR3, CDPK1, CPK29, CYP83B1, DBR1, EDS5, EFE, ERD1, HSF4, ILL5, LHT7, LYK5, MKK4,
MSRB9, MSS3, MYB96, NAP5, NPR3, PARVUS, PI4K GAMMA 4, PLL5, PSAT, RIPK, RSH2, SOBIR1, SRC2, TCH2, TEJ, TOPP6, TPPG, TRP1, UCP5

Down-regulated specifically  in flu after paraquat (Table S2 PubmedID:14508004)

Gene set: CAMP_FLU_DARK/LIGHT_UP
The conditional fluorescent (flu) mutant of Arabidopsis accumulates the photosensitizer protochlorophyllide in the dark. After a dark-to-light shift, the generation of singlet oxygen, a nonradical reactive oxygen species, starts within the first minute of illumination and was shown to be confined to plastids. Immediately after the shift, plants stopped growing and developed necrotic lesions. These early stress responses of the flu mutant do not seem to result merely from physicochemical damage. PeroxiDation of chloroplast membrane lipids in these plants started rapidly and led to the transient and selective accumulation of a stereospecific and regiospecific isomer of hydroxyoctadecatrieonic acid, free (13S)-HOTE, that could be attributed almost exclusively to the enzymatic oxiDation of linolenic acid. Within the first 15 min of reillumination, distinct sets of genes were activated that were different from those induced by superoxide/hydrogen peroxide. Collectively, these results demonstrate that singlet oxygen does not act primarily as a toxin but rather as a signal that activates several stress-response pathways. Its biological activity in Arabidopsis exhibits a high degree of specificity that seems to be derived from the chemical identity of this reactive oxygen species and/or the intracellular location at which it is generated
Authors: Liming Lai and Xijin Ge
Collection: Literature
